Curated chemical-gene interactions, Comparative Toxicogenomics Database
Organism: Ovis aries

The compound results in decreased expression of mRNA:
- ESR1, HGF, PGR (PMID 10954858)

The compound results in decreased expression of protein:
- ESR1, PGR (PMID 10954858)

The compound results in decreased expression of mRNA alternative form:
- FGFR2 (PMID 10954858)

Compound: norgestomet (MeSH C100284)
